MNXR109933: reaction in the MetaNetX namespace

Reaction: UDP + G00103 = UDP-D-galactose + G00102
Not balanced or not checked.
EC numbers: 2.4.1.-

The same reaction in each source database:
- KEGG R05903: UDP-D-galactose + G00102 <=> UDP + G00103
